BioModels BIOMD0000000018: Morrison1989 - Folate Cycle

Organism: Homo sapiens
Publication: PMID 2732237
Annotated as: KEGG map00670, KEGG map00790, GO:0046655

Morrison1989 - Folate Cycle
The model describes the folate cycle kinetics in breast cancer cells.
This model is described in the article:
Folate cycle kinetics in human breast cancer cells.
Morrison PF, Allegra CJ.
J. Biol. Chem. 1989 Jun; 264(18): 10552-10566
Abstract:
A mathematical description of polyglutamated folate kinetics for human breast carcinoma cells (MCF-7) has been formulated based upon experimental folate, methotrexate (MTX), purine, and pyrimidine pool sizes as well as reaction rate parameters obtained from intact MCF-7 cells and their enzyme isolates. The schema accounts for the interconversion of highly polyglutamated tetrahydrofolate, 5-methyl-FH4, 5-10-CH2FH4, dihydrofolate (FH2), 10-formyl-FH4 (FFH4), and 10-formyl-FH2 (FFH2), as well as formation and transport of the MTX polyglutamates. Inhibition mechanisms have been chosen to reproduce all observed non-, un-, and pure competition inhibition patterns. Steady state folate concentrations and thymidylate and purine synthesis rates in drug-free intact cells were used to determine normal folate Vmax values. The resulting average-cell folate model, examined for its ability to predict folate pool behavior following exposure to 1 microM MTX over 21 h, agreed well with the experiment, including a relative preservation of the FFH4 and CH2FH4 pools. The results depend strongly on thymidylate synthase (TS) reaction mechanism, especially the assumption that MTX di- and triglutamates inhibit TS synthesis as greatly in the intact cell as they do with purified enzyme. The effects of cell cycle dependence of TS and dihydrofolate reductase activities were also examined by introducing G- to S-phase activity ratios of these enzymes into the model. For activity ratios down to at least 5%, cell population averaged folate pools were only slightly affected, while CH2FH4 pools in S-phase cells were reduced to as little as 10% of control values. Significantly, these folate pool dynamics were indicated to arise from both direct inhibition by MTX polyglutamates as well as inhibition by elevated levels of polyglutamated FH2 and FFH2.
Note: two flow BCs were converted into two downstream concentration BCs, thus removing the GAR and dUMP state variables. This dropped the number of ODEs from 21 to 19.

Compartments: ext (size 1) GO:0005615; cell (size 1) GO:0005623

Species
- dihydrofolate free: symbol FH2f; in cell; initial 0.0012; CHEBI:15633; KEGG C00415
- dihydrofolate bound: symbol FH2b; in cell; initial 0.0024; fixed; CHEBI:15633; KEGG C00415
- dihydrofolate reductase free: symbol DHFRf; in cell; initial 0.64; UniProt P00374 DHFR
- dihydrofolate reductase total: symbol DHFRtot; in cell; initial 0.64; fixed; UniProt P00374 DHFR
- tetrahydrofolate: symbol FH4; in cell; initial 0.46; CHEBI:20506; KEGG C00101
- 5,10-methylene-tetrahydrofolate: symbol CH2FH4; in cell; initial 0.26; CHEBI:15636; KEGG C00143
- 5-methyl-tetrahydrofolate: symbol CH3FH4; in cell; initial 1.63; CHEBI:15641; KEGG C00440
- 10-formyl-tetrahydrofolate: symbol CHOFH4; in cell; initial 1; CHEBI:15637; KEGG C00234
- 10-formyl-dihydrofolate: symbol FFH2; in cell; initial 0.000332; CHEBI:15634; KEGG C03204
- HCHO [cell]: initial 0.0074; CHEBI:16842; KEGG C00067
- FGAR [cell]: initial 16.49; KEGG C04376
- AICAR [cell]: initial 3.695; CHEBI:18406; KEGG C04677
- MTX1 [cell]: initial 0; KEGG C01937
- MTX2 [cell]: initial 0; KEGG C01937
- MTX3 [cell]: initial 0; KEGG C01937
- MTX4 [cell]: initial 0; KEGG C01937
- MTX5 [cell]: initial 0; KEGG C01937
- MTX1b [cell]: initial 0; KEGG C01937
- MTX2b [cell]: initial 0; KEGG C01937
- MTX3b [cell]: initial 0; KEGG C01937
- MTX4b [cell]: initial 0; KEGG C01937
- MTX5b [cell]: initial 0; KEGG C01937
- EMTX [ext]: initial 0; fixed; KEGG C01937
- dUMP [cell]: initial 20.76; fixed; CHEBI:17622; KEGG C00365
- GAR [cell]: initial 689.6; fixed; KEGG C03838
- serine [cell]: initial 123.3; fixed; CHEBI:17115; KEGG C00065
- formate [cell]: initial 500; fixed; CHEBI:15740; KEGG C00058
- ATP [cell]: initial 2980; fixed; CHEBI:15422; KEGG C00002
- glutamine [cell]: initial 7170; fixed; CHEBI:18050; KEGG C00064
- glycine [cell]: initial 1600; fixed; CHEBI:15428; KEGG C00037
- NADP [cell]: initial 6.73; fixed; CHEBI:18009; KEGG C00006
- NADPH [cell]: initial 294; fixed; CHEBI:16474; KEGG C00005
- homocysteine [cell]: initial 10; fixed; CHEBI:17230; KEGG C05330

Reactions
1. SHMT: tetrahydrofolate + serine [cell] => 5,10-methylene-tetrahydrofolate
   rate = cell * Vm * serine / Km2 / (1 + serine / Km2) * FH4 / Km1 / (1 + FH4 / Km1)
   with Vm = 18330, Km1 = 1.7, Km2 = 210
   KEGG R00945, EC 2.1.2.1
2. SHMTr: 5,10-methylene-tetrahydrofolate => tetrahydrofolate
   modifier: glycine [cell] (raises the rate)
   rate = cell * Vm * glycine / Km2 / (1 + glycine / Km2) * CH2FH4 / Km1 / (1 + CH2FH4 / Km1)
   with Vm = 1.22e+07, Km1 = 3200, Km2 = 10000
   KEGG R00945, EC 2.1.2.1
3. HCHOtoCH2FH4: tetrahydrofolate + HCHO [cell] => 5,10-methylene-tetrahydrofolate
   rate = cell * hp * FH4 * HCHO
   with hp = 23.2
4. CH2FH4toHCHO: 5,10-methylene-tetrahydrofolate => tetrahydrofolate + HCHO [cell]
   rate = cell * hl * CH2FH4
   with hl = 0.3
5. MTHFR: 5,10-methylene-tetrahydrofolate + NADPH [cell] => 5-methyl-tetrahydrofolate
   modifiers: dihydrofolate free (lowers the rate), MTX1 [cell] (lowers the rate), MTX2 [cell] (lowers the rate), MTX3 [cell] (lowers the rate), MTX4 [cell] (lowers the rate), MTX5 [cell] (lowers the rate)
   rate = cell * Vm * CH2FH4 * NADPH / (NADPH * CH2FH4 + CH2FH4 * Km2 + (NADPH + Km2) * Km1 * (1 + MTX1 / Ki21 + MTX2 / Ki22 + MTX3 / Ki23 + MTX4 / Ki24 + MTX5 / Ki25 + FH2f / Ki1))
   with Vm = 224.8, Km1 = 50, Km2 = 50, Ki1 = 0.4, Ki21 = 59, Ki22 = 21.3, Ki23 = 7.68, Ki24 = 2.77, Ki25 = 1
   KEGG R01224, EC 1.5.1.20
6. MTR: 5-methyl-tetrahydrofolate + homocysteine [cell] => tetrahydrofolate
   rate = cell * Vm * homocysteine / Km2 / (1 + homocysteine / Km2) * CH3FH4 / Km1 / (1 + CH3FH4 / Km1)
   with Vm = 22600, Km1 = 125, Km2 = 2900
   KEGG R00946, EC 2.1.1.13
7. HCOOHtoCHOFH4: tetrahydrofolate + formate [cell] + ATP [cell] => 10-formyl-tetrahydrofolate
   rate = cell * Vm / ((1 + Km1 / FH4) * (1 + Km2 / ATP) * (1 + Km3 / formate))
   with Vm = 3600, Km1 = 230, Km2 = 56, Km3 = 1600
   KEGG R00943, EC 6.3.4.3
8. GARFT: 10-formyl-tetrahydrofolate + GAR [cell] => FGAR [cell] + tetrahydrofolate
   modifiers: dihydrofolate free (lowers the rate), 10-formyl-dihydrofolate (lowers the rate), MTX1 [cell] (lowers the rate), MTX2 [cell] (lowers the rate), MTX3 [cell] (lowers the rate), MTX4 [cell] (lowers the rate), MTX5 [cell] (lowers the rate)
   rate = cell * Vm * CHOFH4 * GAR / (GAR * CHOFH4 + CHOFH4 * Km2 + (GAR + Km2) * Km1 * (1 + MTX1 / Ki21 + MTX2 / Ki22 + MTX3 / Ki23 + MTX4 / Ki24 + MTX5 / Ki25 + FH2f / Ki1 + FFH2 / Ki1f))
   with Vm = 4126, Km1 = 4.9, Km2 = 52, Ki1 = 5, Ki1f = 1, Ki21 = 84, Ki22 = 60, Ki23 = 43, Ki24 = 31, Ki25 = 22
   KEGG R04325, Reactome REACT_1509, EC 2.1.2.2
9. ATIC7: 10-formyl-tetrahydrofolate + AICAR [cell] => tetrahydrofolate
   modifiers: dihydrofolate free (lowers the rate), 10-formyl-dihydrofolate (lowers the rate), MTX1 [cell] (lowers the rate), MTX2 [cell] (lowers the rate), MTX3 [cell] (lowers the rate), MTX4 [cell] (lowers the rate), MTX5 [cell] (lowers the rate)
   rate = cell * Vm * CHOFH4 * AICAR / (AICAR * CHOFH4 + CHOFH4 * Km2 + (AICAR + Km2) * Km1 * (1 + MTX1 / Ki21 + MTX2 / Ki22 + MTX3 / Ki23 + MTX4 / Ki24 + MTX5 / Ki25 + FH2f / Ki1 + FFH2 / Ki1f))
   with Vm = 31675, Km1 = 5.5, Km2 = 24, Ki1 = 2.89, Ki1f = 5.3, Ki21 = 40, Ki22 = 31.5, Ki23 = 2.33, Ki24 = 3.61, Ki25 = 5.89
   KEGG R04560, Reactome REACT_812, EC 2.1.2.3
10. MTHFD: 5,10-methylene-tetrahydrofolate + NADP [cell] => 10-formyl-tetrahydrofolate
   rate = cell * Vm * CH2FH4 / Km1 / (1 + CH2FH4 / Km1) * NADP / Km2 / (1 + NADP / Km2)
   with Vm = 68500, Km1 = 3, Km2 = 21.8
   EC 1.5.1.5, EC 6.3.4.3, KEGG R01220, KEGG R01655
11. TYMS: 5,10-methylene-tetrahydrofolate + dUMP [cell] => dihydrofolate free
   modifiers: dihydrofolate free, 10-formyl-dihydrofolate (lowers the rate), MTX1 [cell] (lowers the rate), MTX2 [cell] (lowers the rate), MTX3 [cell] (lowers the rate), MTX4 [cell] (lowers the rate), MTX5 [cell] (lowers the rate)
   rate = cell * Vm * CH2FH4 * dUMP / (dUMP * CH2FH4 * (1 + MTX1 / Ki21 + MTX2 / Ki22 + MTX3 / Ki23 + MTX4 / Ki24 + MTX5 / Ki25 + FH2f / Ki1) + Km1 * dUMP * (FFH2 / Ki1f * MTX1 / Ki21 + (1 + FFH2 / Ki1f) * (1 + MTX2 / Ki22 + MTX3 / Ki23 + MTX4 / Ki24 + MTX5 / Ki25 + FH2f / Ki1)) + Km1 * Km2 * (1 + MTX2 / Ki22 + MTX3 / Ki23 + MTX4 / Ki24 + MTX5 / Ki25 + FH2f / Ki1))
   with Vm = 58, Km1 = 2.5, Km2 = 1.8, Ki1 = 3, Ki1f = 1.6, Ki21 = 13, Ki22 = 0.08, Ki23 = 0.07, Ki24 = 0.065, Ki25 = 0.047
   KEGG R02101, EC 2.1.1.45
12. DHFReductase: dihydrofolate free => tetrahydrofolate
   modifier: dihydrofolate bound (raises the rate)
   rate = cell * kter * FH2b
   with kter = 2109.4
   KEGG R00939, EC 1.5.1.3
13. FFH2syn: dihydrofolate free => 10-formyl-dihydrofolate
   rate = cell * Vm * FH2f
   with Vm = 65
   KEGG R02238, EC 6.3.4.17
14. ATIC12: 10-formyl-dihydrofolate + AICAR [cell] => dihydrofolate free
   modifiers: dihydrofolate free, MTX1 [cell] (lowers the rate), MTX2 [cell] (lowers the rate), MTX3 [cell] (lowers the rate), MTX4 [cell] (lowers the rate), MTX5 [cell] (lowers the rate)
   rate = cell * Vm * FFH2 * AICAR / (AICAR * FFH2 + FFH2 * Km2 + (AICAR + Km2) * Km1 * (1 + MTX1 / Ki21 + MTX2 / Ki22 + MTX3 / Ki23 + MTX4 / Ki24 + MTX5 / Ki25 + FH2f / Ki1 + FFH2 / Ki1f))
   with Vm = 9503, Km1 = 5.3, Km2 = 24, Ki1 = 2.89, Ki1f = 5.5, Ki21 = 40, Ki22 = 31.5, Ki23 = 2.33, Ki24 = 3.61, Ki25 = 5.89
   EC 2.1.2.3, KEGG R04560
15. AICARsyn: FGAR [cell] => AICAR [cell]
   modifier: glutamine [cell] (raises the rate)
   rate = cell * Vm * glutamine / Km1 / (1 + glutamine / Km1) * FGAR / Km2 / (1 + FGAR / Km2)
   with Vm = 4656, Km1 = 100, Km2 = 100
   EC 6.3.5.3
16. FPGS12: MTX1 [cell] => MTX2 [cell]
   rate = cell * Vm * MTX1
   with Vm = 0.129
   EC 6.3.2.17
17. FPGS23: MTX2 [cell] => MTX3 [cell]
   rate = cell * Vm * MTX2
   with Vm = 0.369
   EC 6.3.2.17
18. FPGS34: MTX3 [cell] => MTX4 [cell]
   rate = cell * Vm * MTX3
   with Vm = 0.118
   EC 6.3.2.17
19. FPGS45: MTX4 [cell] => MTX5 [cell]
   rate = cell * Vm * MTX4
   with Vm = 0.185
   EC 6.3.2.17
20. GGH21: MTX2 [cell] => MTX1 [cell]
   rate = cell * Vm * MTX2
   with Vm = 0.195
   EC 3.4.19.9
21. GGH32: MTX3 [cell] => MTX2 [cell]
   rate = cell * Vm * MTX3
   with Vm = 0.025
   EC 3.4.19.9
22. GGH43: MTX4 [cell] => MTX3 [cell]
   rate = cell * Vm * MTX4
   with Vm = 0.031
   EC 3.4.19.9
23. GGH54: MTX5 [cell] => MTX4 [cell]
   rate = cell * Vm * MTX5
   with Vm = 0.191
   EC 3.4.19.9
24. RFC: EMTX [ext] => MTX1 [cell]
   rate = ext * Vm * EMTX / (Km + EMTX)
   with Vm = 82.2, Km = 8.2
   GO:0008517
25. MTX1export: MTX1 [cell] => (nothing)
   rate = cell * Vm * MTX1
   with Vm = 4.65
   GO:0008517
26. MTX2export: MTX2 [cell] => (nothing)
   rate = cell * Vm * MTX2
   with Vm = 0
   GO:0008517
27. MTX3export: MTX3 [cell] => (nothing)
   rate = cell * Vm * MTX3
   with Vm = 0.063
   GO:0008517
28. MTX4export: MTX4 [cell] => (nothing)
   rate = cell * Vm * MTX4
   with Vm = 0.063
   GO:0008517
29. MTX5export: MTX5 [cell] => (nothing)
   rate = cell * Vm * MTX5
   with Vm = 0.063
   GO:0008517
30. MTX1on: MTX1 [cell] + dihydrofolate reductase free => MTX1b [cell]
   rate = cell * Vm * DHFRf * MTX1
   with Vm = 23100
31. MTX2on: MTX2 [cell] + dihydrofolate reductase free => MTX2b [cell]
   rate = cell * Vm * DHFRf * MTX2
   with Vm = 44300
32. MTX3on: MTX3 [cell] + dihydrofolate reductase free => MTX3b [cell]
   rate = cell * Vm * DHFRf * MTX3
   with Vm = 85100
33. MTX4on: MTX4 [cell] + dihydrofolate reductase free => MTX4b [cell]
   rate = cell * Vm * DHFRf * MTX4
   with Vm = 163000
34. MTX5on: MTX5 [cell] + dihydrofolate reductase free => MTX5b [cell]
   rate = cell * Vm * DHFRf * MTX5
   with Vm = 314000
35. MTX1off: MTX1b [cell] => MTX1 [cell] + dihydrofolate reductase free
   rate = cell * Vm * MTX1b
   with Vm = 0.42
36. MTX2off: MTX2b [cell] => MTX2 [cell] + dihydrofolate reductase free
   rate = cell * Vm * MTX2b
   with Vm = 0.42
37. MTX3off: MTX3b [cell] => MTX3 [cell] + dihydrofolate reductase free
   rate = cell * Vm * MTX3b
   with Vm = 0.42
38. MTX4off: MTX4b [cell] => MTX4 [cell] + dihydrofolate reductase free
   rate = cell * Vm * MTX4b
   with Vm = 0.42
39. MTX5off: MTX5b [cell] => MTX5 [cell] + dihydrofolate reductase free
   rate = cell * Vm * MTX5b
   with Vm = 0.42
40. DHFRfsyn: (nothing) => dihydrofolate reductase free
   modifier: EMTX [ext] (raises the rate)
   rate = cell * (k0 + k1 * EMTX)
   with k0 = 0.0192, k1 = 0.04416
41. DHFRdeg: dihydrofolate reductase free => (nothing)
   modifier: dihydrofolate bound (raises the rate)
   rate = Vm * cell * (DHFRf + FH2b)
   with Vm = 0.03
42. FH2bdeg: (nothing) => dihydrofolate free
   modifier: dihydrofolate bound (raises the rate)
   rate = cell * Vm * FH2b
   with Vm = 0.03
43. MTX1deg: MTX1b [cell] => MTX1 [cell]
   rate = cell * Vm * MTX1b
   with Vm = 0.03
44. MTX2deg: MTX2b [cell] => MTX2 [cell]
   rate = cell * Vm * MTX2b
   with Vm = 0.03
45. MTX3deg: MTX3b [cell] => MTX3 [cell]
   rate = cell * Vm * MTX3b
   with Vm = 0.03
46. MTX4deg: MTX4b [cell] => MTX4 [cell]
   rate = cell * Vm * MTX4b
   with Vm = 0.03
47. MTX5deg: MTX5b [cell] => MTX5 [cell]
   rate = cell * Vm * MTX5b
   with Vm = 0.03

Rules and equations
- FH2b = FH2f * DHFRf / Keq
- DHFRtot = FH2b + DHFRf + MTX1b + MTX2b + MTX3b + MTX4b + MTX5b

Parameters
Keq = 0.32